Pathway figure: Regulatory effect of traditional Chinese medicines on signaling pathways of process from chronic atrophic gastritis to gastric cancer
Paper: Regulatory effect of traditional Chinese medicines on signaling pathways of process from chronic atrophic gastritis to gastric cancer. Xinnan Liu, et al. Chin Herb Med. 2022 Jan;14(1):5-19. PMC9476726, F7
Candidate Homo sapiens genes, from OCR of the figure and alias matching: MST1, SAV1, LATS1, RHO, LPA

Caption: Interaction of key factors upstream and downstream in Hippo signaling pathway.
